SLC36A1: innate immunity interactions
Curated in InnateDB. Organism: Homo sapiens.

- CFTR interacts with SLC36A1 (physical association). coimmunoprecipitation, epithelial cell, colonic adenocarcinoma cell line, PMID 16002564